Mrps18a (MGI:MGI:1915815)
Organism: Mus musculus
Type: Gene Ontology causal activity model

Other statements:
- Mrps18a (located in mitochondrion) [PMID 18614015]